H1-3: pathway-derived functional interactions
Reactome functional interaction network. Organism: Homo sapiens.

H1-3 is acted on by [expression control] BCL11A, CEBPB, CTCF, EP300, ETS1, FOSL2, FOXA1, FOXA2, HDAC2, HNF4A, HNF4G, JUN, JUND, KAT2A, MAFF, MAFK, POU2F2, RAD21, REST, RXRA, SP1, TAF7, TCF7L2, USF1.